1-(9Z,12Z,15Z-octadecatrienoyl)-2-(7Z,10Z-hexadecadienoyl)-3-O-beta-D-galactosyl-sn-glycerol (cpd25029) in ModelSEED biochemistry

formula C43H72O10, charge 0, mass 748.0; SMILES CC/C=C\C/C=C\C/C=C\CCCCCCCC(=O)OC[C@H](CO[C@@H]1O[C@H](CO)[C@H](O)[C@H](O)[C@H]1O)OC(=O)CCCCC/C=C\C/C=C\CCCCC; InChIKey WSMYBUVBFWDMEC-SBPCIGHSSA-N

Synonyms: 1-18:3-2-16:2-monogalactosyldiacylglycerol; 18:3-16:2-MGDG

MetaCyc CPD-8078

Formed in:
- 1-(9Z,12Z-octadecadienoyl)-2-(7Z,10Z-hexadecadienoyl)-3-O-beta-D-galactosyl-sn-glycerol <=> 2 H+ + 1-(9Z,12Z,15Z-octadecatrienoyl)-2-(7Z,10Z-hexadecadienoyl)-3-O-beta-D-galactosyl-sn-glycerol (rxn24771, EC 1.14.99.-)
- 1-(9Z,12Z,15Z-octadecatrienoyl)-2-(7Z-hexadecenoyl)-3-O-beta-D-galactosyl-sn-glycerol <=> 2 H+ + 1-(9Z,12Z,15Z-octadecatrienoyl)-2-(7Z,10Z-hexadecadienoyl)-3-O-beta-D-galactosyl-sn-glycerol (rxn24789, EC 1.14.99.-)
- UDP + 1-18:1-2-16:0-digalactosyldiacylglycerol => UDP-galactose + 7 H+ + 1-(9Z,12Z,15Z-octadecatrienoyl)-2-(7Z,10Z-hexadecadienoyl)-3-O-beta-D-galactosyl-sn-glycerol (rxn38954, EC 2.4.1.241)
- UDP + 1-18:2-2-16:0-digalactosyldiacylglycerol => UDP-galactose + 5 H+ + 1-(9Z,12Z,15Z-octadecatrienoyl)-2-(7Z,10Z-hexadecadienoyl)-3-O-beta-D-galactosyl-sn-glycerol (rxn38955, EC 2.4.1.241)
- UDP + 1-16:0-2-18:2-digalactosyldiacylglycerol => UDP-galactose + 5 H+ + 1-(9Z,12Z,15Z-octadecatrienoyl)-2-(7Z,10Z-hexadecadienoyl)-3-O-beta-D-galactosyl-sn-glycerol (rxn38957, EC 2.4.1.241)
- O2 + 2 H+ + 1-(9Z,12Z,15Z-octadecatrienoyl)-2-(7Z-hexadecenoyl)-3-O-beta-D-galactosyl-sn-glycerol + 2 Reduced-ferredoxins <=> 2 H2O + 1-(9Z,12Z,15Z-octadecatrienoyl)-2-(7Z,10Z-hexadecadienoyl)-3-O-beta-D-galactosyl-sn-glycerol + 2 Oxidized-ferredoxins (rxn46947)
- O2 + 2 H+ + 1-(9Z,12Z-octadecadienoyl)-2-(7Z,10Z-hexadecadienoyl)-3-O-beta-D-galactosyl-sn-glycerol + 2 Reduced-ferredoxins <=> 2 H2O + 1-(9Z,12Z,15Z-octadecatrienoyl)-2-(7Z,10Z-hexadecadienoyl)-3-O-beta-D-galactosyl-sn-glycerol + 2 Oxidized-ferredoxins (rxn47566)
Consumed in:
- UDP-galactose + 1-(9Z,12Z,15Z-octadecatrienoyl)-2-(7Z,10Z-hexadecadienoyl)-3-O-beta-D-galactosyl-sn-glycerol <=> UDP + H+ + 1-(9Z,12Z,15Z-octadecatrienoyl)-2-(7Z,10Z-hexadecadienoyl)-3-O-[alpha-D-galactosyl-(1->6)-O-beta-D-galactosyl]-sn-glycerol (rxn22694, EC 2.4.1.241)
- 1-(9Z,12Z,15Z-octadecatrienoyl)-2-(7Z,10Z-hexadecadienoyl)-3-O-beta-D-galactosyl-sn-glycerol <=> 2 H+ + 1-(9Z,12Z,15Z-octadecatrienoyl)-2-(7Z,10Z,13Z-hexadecatrienoyl)-3-O-beta-D-galactosyl-sn-glycerol (rxn24791, EC 1.14.99.-)
- UDP-galactose + 3 H+ + 1-(9Z,12Z,15Z-octadecatrienoyl)-2-(7Z,10Z-hexadecadienoyl)-3-O-beta-D-galactosyl-sn-glycerol <=> UDP + 1-18:3-2-16:0-digalactosyldiacylglycerol (rxn38956, EC 2.4.1.241)
- UDP-galactose + 3 H+ + 1-(9Z,12Z,15Z-octadecatrienoyl)-2-(7Z,10Z-hexadecadienoyl)-3-O-beta-D-galactosyl-sn-glycerol <=> UDP + 1-16:0-2-18:3-digalactosyldiacylglycerol (rxn38958, EC 2.4.1.241)
- O2 + 2 H+ + 1-(9Z,12Z,15Z-octadecatrienoyl)-2-(7Z,10Z-hexadecadienoyl)-3-O-beta-D-galactosyl-sn-glycerol + 2 Reduced-ferredoxins <=> 2 H2O + 1-(9Z,12Z,15Z-octadecatrienoyl)-2-(7Z,10Z,13Z-hexadecatrienoyl)-3-O-beta-D-galactosyl-sn-glycerol + 2 Oxidized-ferredoxins (rxn44431)